2,7-dinitrofluorene
Rattus norvegicus, Comparative Toxicogenomics Database, MeSH C085049

Interactions in context:
- 2,7-dinitrofluorene inhibits the reaction [Tetrachlorodibenzodioxin results in increased activity of CYP1A1 protein] (PMID 18493746)
- 2,7-dinitrofluorene inhibits the reaction [Tetrachlorodibenzodioxin results in increased activity of CYP1A2 protein] (PMID 18493746)
